MNXR170991: reaction in the MetaNetX namespace

Reaction: spermidine + H2O2 + 3-aminopropanal = thermospermine + O2 + H2O
Mass and charge balanced.
Compounds:
- spermidine (MNXM124; chebi:57834), C7H22N3, charge 3, SMILES [NH3+]CCCC[NH2+]CCC[NH3+]
- H2O2 (MNXM732620; chebi:16240), H2O2, charge 0, SMILES [H]OO[H]
- 3-aminopropanal (MNXM736082; chebi:58374), C3H8NO, charge 1, SMILES [NH3+]CCC=O
- thermospermine (MNXM4844; chebi:59903), C10H30N4, charge 4, SMILES [NH3+]CCCC[NH2+]CCC[NH2+]CCC[NH3+]
- O2 (MNXM735438; chebi:15379), O2, charge 0, SMILES O=O
- H2O (WATER; mnx:WATER), H2O, charge 0, SMILES [H]O[H]

The same reaction in each source database:
- Rhea 57836: thermospermine + O2 + H2O = 3-aminopropanal + spermidine + H2O2
